Increase, lung cancer
Key event 1556, AOP-Wiki

Level of organisation: Organ
Upstream events: Deposition of Energy; Increase, Mutations; Increase, Chromosomal aberrations; Increase, Cell Proliferation
Taxa (evidence): human (high), rat (high), mouse (high)
Life stages: All life stages (high)
Sex: Unspecific (high)

Part of:
- Deposition of energy leading to lung cancer (AOP 272, as adverse outcome)

How it works:
Abnormally high levels of cell proliferation in the lungs may eventually culminate in the formation of malignant tumours and thus lung cancer. The term lung cancer refers to all malignant neoplasms arising from the bronchial, bronchiolar, and alveolar epithelium (Keshamouni et al., 2009). The cellular origin(s) of lung cancer remains largely unknown. It has been speculated that different tumour histopathological subtypes arise from distinct cells of origin localized in defined microenvironments. Histological characteristics of lung cancers, as defined by light microscopy, have led to the categorization of lung cancers into four main subtypes: small cell carcinoma, adenocarcinoma, squamous cell carcinoma, and large cell carcinoma (Beasly et al., 2005). These histological subtypes are grouped under one of the two umbrella terms used to describe lung cancers: small cell lung cancer (SCLC) and non-small cell lung cancer (NSCLC). The term SCLC refers to small cell carcinoma. The term NSCLC, which represents approximately 85% of all lung cancers (Molina et al., 2008), encompasses squamous cell carcinoma, adenocarcinoma, and large cell carcinoma. These three tumour types are grouped together due to similarities in their prognosis and management (Keshamouni et al., 2009); patients with NSCLC often have poor prognoses and low 5-year survival rates due to the high metastatic potential of the tumours (Spira and Ettinger, 2004; Herbst et al., 2008). Some of the most common sites for lung cancer metastasis are the other lobe of the lungs, skeleton, adrenal glands, liver, and brain (Simon et al., 2015).

How it is measured or detected:
Assay Name | Reference | Description | OECD Approved Assay
Computed Tomography (CT) Scans: CT, High-Resolution CT (HRCT), and Positron Emission Tomography-CT (PET-CT) | Bach et al., 2012; Ollier et al., 2014 | CT scans are described as a 3D X-ray; They provide cross-sections of organs/tissues/bones, and can thus be used to detect tumours | N/A
Magnetic Resonance Imaging (MRI) | Khalil et al., 2016; Wu et al., 2011 | This technique uses magnetic fields and radio waves (NOT ionizing radiation) to generate a picture of organs, and can thus be used to detect tumours | N/A
Sputum Analysis | Hubers et al., 2013 | Sputum is collected and analyzed for a variety of markers, including mutations in KRAS and TP53, specific RNA/protein biomarkers, and chromosomal aberrations | N/A
Bronchoscopy: Conventional White Light Bronchoscopy, Autofluorescence Bronchoscopy (AFB), and Endobronchial Ultrasonography (EBUS) | Ikeda et al., 2007 | Bronchoscope (usually with a camera) is passed down through the throat to the lungs to provide a visual of the respiratory tract; Traditionally, visualization has been performed using conventional white light, but new technologies have also allowed for visualization using fluorescence and ultrasound technologies | N/A
Transbronchial Needle Aspiration | Navani et al., 2015; Aziz, 2012 | A needle is used to aspirate a tissue sample from a lesion of suspected lung cancer for analysis | N/A
Analysis of Volatile Organic Compounds in the Breath | Zhou et al., 2017 | Volatile organic compounds, which may act as lung cancer biomarkers, are collected from the breath and quantified (mostly using mass spectrometry) | N/A
Cell Transformation Assays | Redpath et al., 1987 | Measurement of the tumourigenicity of a tumour/biopsy sample by analyzing changes in cell physiology and morphology in response to tumour-inducing radiation or chemicals | Yes (No. 231)
Rodent Two-Year Cancer Bioassays (Carcinogenicity Studies) | Matsumo, 2012; Nambiar, 2014; Maronpot, 2015 | Animals are exposed to a possible carcinogen for a long period of time (often two years), allowing for long-term cancer-related studies | Yes (No. 451)
Window Chamber Models | Moeller, 2004; Schafer, 2014; Chen, 2016 | Window chambers are implanted into the animal to observe tumour progression in living animals using imaging techniques such as in vivo microscopy, MRI or nuclear imaging | N/A
Xenograft Assays | Wang, 2018; Shi, 2017; Jin, 2018; Wang, 2017; Zhou, 2012 | Tumour cells (usually human) are grown in vitro and injected into animals to induce tumour growth and/or to test the tumourigenicity of the injected cells | N/A

Taxonomic applicability:
Lung cancer and subsequent metastasis occurs in multicellular eukaryotic vertebrate organisms that have lungs.

References:
Aziz, F. (2012), “Endobronchial ultrasound-guided transbronchial needle aspiration for staging of lung cancer: a concise review”, Transl Lung Cancer Res, 1(3), 208-213. doi:10.3978/j.issn.2218-6751.2012.09.08.
Bach, P. B. et al. (2012), “Benefits and harms of CT screening for lung cancer: a systematic review”, JAMA, 307(22), 2418-2429. doi:10.1001/jama.2012.5521
Beasley, M. B., Brambilla, E., & Travis, W. D. (2005), “The 2004 World Health Organization classification of lung tumors”, Seminars in Roentgenology, 40(2), 90-97. doi:10.1053/j.ro.2005.01.001
Chen Y, Maeda A, Bu J, DaCosta R. (2016), “Femur Window Chamber Model for In Vivo Cell Tracking in the Murine Bone Marrow”, J Vis Exp. (113). doi: 10.3791/54205.
Herbst, R. S., Heymach, J. V., & Lippman, S. M. (2008), “Lung cancer”, N Engl J Med. 359, 1367– 80.
Hubers, A. J. et al. (2013), “Molecular sputum analysis for the diagnosis of lung cancer”, Br J Cancer. 109(3), 530-537. doi:10.1038/bjc.2013.393
Ikeda, N. et al. (2007), “Comprehensive diagnostic bronchoscopy of central type early stage lung cancer”, Lung Cancer, 56(3), 295-302. doi:10.1016/j.lungcan.2007.01.009
Jin, Y. et al. (2018), “Simvastatin inhibits the development of radioresistant esophageal cancer cells by increasing the radiosensitivity and reversing EMT process via the PTEN-PI3K/AKT pathway”, Exp Cell Res.362(2):362-369. Doi: 10.1016/j.yexcr.2017.11.037.
Keshamouni, V., Arenberg, D., & Kalemkerian, G. (2009), “Lung Cancer Metastasis: Novel Biological Mechanisms and Impact on Clinical Practice”, Springer Science + Business Media. Doi: 10.1007/978-1-4419-0772-1.
Khalil, A.et al. (2016), “Contribution of magnetic resonance imaging in lung cancer imaging”, Diagnostic and Interventional Imaging, 97(10), 991-1002. doi:10.1016/j.diii.2016.08.015
Maronpot RR, Thoolen RJ, Hansen B. (2015), “Two-year carcinogenicity study of acrylamide in Wistar Han rats with in utero exposure”,Exp Toxicol Pathol. 67(2):189-95. doi: 10.1016/j.etp.2014.11.009.
Matsumoto, M. et al. (2012), “Carcinogenicity of ortho-phenylenediamine dihydrochloride in rats and mice by two-year drinking water treatment”, Arch Toxicol. 86(5):791-804. doi: 10.1007/s00204-012-0800-z.
Moeller, BJ. et al.(2004), “Radiation activates HIF-1 to regulate vascular radiosensitivity in tumors: role of reoxygenation, free radicals, and stress granules”, Cancer Cell. 5(5):429-41.
Molina JR. et al. (2008), “Non-small cell lung cancer: epidemiology, risk factors, treatment, and survivorship”, Mayo Clin Proc. 83(5):584-94. doi: 10.4065/83.5.584.
Nambiar PR. et al. (2015), “Two-year carcinogenicity study in rats with a nonnucleoside reverse transcriptase inhibitor”, Toxicol Pathol. 43(3):354-65. doi: 10.1177/0192623314544381.
Navani, N. et al. (2015), “Lung cancer diagnosis and staging with endobronchial ultrasound-guided transbronchial needle aspiration compared with conventional approaches: an open-label, pragmatic, randomised controlled trial”, Lancet Respir Med. 3(4), 282-9. doi: 10.1016/S2213-2600(15)00029-6
Ollier, M. et al. (2014), “Chest CT scan screening for lung cancer in asbestos occupational exposure: a systematic review and meta-analysis”, Chest. 145(6), 1339-1346. doi:10.1378/chest.13-2181
Redpath, J. L. et al. (1987), “Neoplastic Transformation of Human Hybrid Cells by y Radiation: A Quantitative Assay”, Radiat.Res. 110, 468-472.
Schafer R, Leung HM, Gmitro AF. (2014), “Multi-modality imaging of a murine mammary window chamber for breast cancer research”, Biotechniques. 57(1):45-50. Doi: 10.2144/000114191.
Sher, T., Dy, G. K., & Adjei, A. A. (2008), “Small cell lung cancer”, MayoClin Proc. 83(3), 335-367. doi: 10.4065/83.3.355
Shi ZM. Et al.(2017), “Downregulation of miR-218 contributes to epithelial-mesenchymal transition and tumor metastasis in lung cancer by targeting Slug/ZEB2 signaling”, Oncogene. 36(18):2577-2588. Doi: 0.1038/onc.2016.414.
Simon, G.R., & Brustugun, O.T. (2015), “Metastatic Patterns of Lung Cancer”, Oncolex Oncology Encyclopedia. http://oncolex.org/Lung-cancer/Background/MetastaticPatterns.
Spira, A., & Ettinger, D. S. (2004), “Multidisciplinary management of lung cancer”,Engl J Med. 350(4), 379–92. doi: 10.1056/NEJMra035536
Wang T. et al. (2017), “Role of Nrf2 signaling pathway in the radiation tolerance of patients with head and neck squamous cell carcinoma: an in vivo and in vitro study”, Onco Targets Ther. 2017 Mar 23;10:1809-1819.
Wang L. et al. (2018), “K-ras mutation promotes ionizing radiation-induced invasion and migration of lung cancer in part via the Cathepsin L/CUX1 pathway”, Exp Cell Res. 362(2):424-435. Doi: 10.1016/j.yexcr.2017.12.006.
Wu, N. Y. et al. (2011), “Magnetic resonance imaging for lung cancer detection: experience in a population of more than 10,000 healthy individuals”, BMC Cancer, 11, 242. doi:10.1186/1471-2407-11-242.
Zhou, J. et al. (2012), “Antitumor activity of Endostar combined with radiation against human nasopharyngeal carcinoma in mouse xenograft models”, Oncol Lett. 4(5):976-980. Doi: 10.3892/ol.2012.856.
Zhou, J. et al. (2017), “Review of recent developments in determining volatile organic compounds in exhaled breath as biomarkers for lung cancer diagnosis”, Anal Chim Acta, 996, 1-9. doi:10.1016/j.aca.2017.09.021